MNXR185726: cis-3-alkyl-4-alkyloxetan-2-one decarboxylase

Reaction: CO2 (MNXM13) + (11Z)-tricos-11-ene (MNXM818417) = 3-decyl-4-undecyloxetan-2-one (MNXM818414)
Mass and charge balanced.
Compounds:
- CO2 (MNXM13; chebi:16526), CO2, charge 0, SMILES O=C=O
- (11Z)-tricos-11-ene (MNXM818417; metacycM:CPD-19871), C23H46, charge 0, SMILES CCCCCCCCCC/C=C\CCCCCCCCCCC
- 3-decyl-4-undecyloxetan-2-one (MNXM818414; metacycM:CPD-19868), C24H46O2, charge 0, SMILES CCCCCCCCCCCC1OC(=O)C1CCCCCCCCCC
EC numbers: 4.1.1.114 (cis-3-alkyl-4-alkyloxetan-2-one decarboxylase)

The same reaction in each source database:
- MetaCyc RXN-18575: 3-decyl-4-undecyloxetan-2-one => (11Z)-tricos-11-ene + CO2
- ModelSEED rxn44441: 3-decyl-4-undecyloxetan-2-one = CO2 + (11Z)-tricos-11-ene
